Compound: Huratoxin
KEGG compound C09108

Properties
Formula: C34H48O8
Exact mass: 584.3349
Mol weight: 584.74

Classification
Phytochemical compounds > Terpenoids > Diterpenoids (C20) > Daphnanes

Cross-references
CAS: 33465-16-6
PubChem: 11300
ChEBI: 70549
KNApSAcK: C00003435
J-GLOBAL: J18.870K
